# Limb Deformities, Congenital
Organism: Homo sapiens
Source: DisGeNet, disease

Members (16):
CACNA1C, CHUK, COL11A2, FGFR2, GPC6, HAPLN1, HOXA11, HOXD11, HOXD12, HOXD13, IRF6, MIR17HG, SALL1, TBX3, TGFB2, TP63